Reaction: camalexin + CO2 + hydrogen cyanide + 2 Flavin + 4 H2O = 2-(L-cystein-S-yl)-2-(1H-indol-3-yl)-acetonitrile + 2 Reduced flavin + 2 O2
Not balanced or not checked.
Compounds:
- camalexin (MNXM10868; chebi:22990), C11H8N2S, charge 0, SMILES C1=CC2=C(C=C1)C(C1=NC=CS1)=CN2
- CO2 (MNXM13; chebi:16526), CO2, charge 0, SMILES O=C=O
- hydrogen cyanide (MNXM727657; chebi:18407), CHN, charge 0, SMILES [H]C#N
- Flavin (MNXM729101; seedM:cpd11630), C12H9N4O2*, charge 0, SMILES [*]N1C2=CC(C)=C(C)C=C2N=C2C(=O)NC(=O)N=C21
- H2O (WATER; mnx:WATER), H2O, charge 0, SMILES [H]O[H]
- 2-(L-cystein-S-yl)-2-(1H-indol-3-yl)-acetonitrile (MNXM11868; chebi:79191), C13H13N3O2S, charge 0, SMILES N#CC(SC[C@H]([NH3+])C(=O)[O-])C1=CNC2=C1C=CC=C2
- Reduced flavin (MNXM728242; seedM:cpd21035), C12H11N4O2*, charge 0, SMILES [*]N1C2=CC(C)=C(C)C=C2NC2C(=O)NC(=O)N=C21
- O2 (MNXM735438; chebi:15379), O2, charge 0, SMILES O=O

The same reaction in each source database:
- ModelSEED: 2 O2 + 2 Reduced flavin + 2-amino-3-{[cyano(1H-indol-3-yl)methyl]sulfanyl}propanoic acid = 4 H2O + CO2 + 2 H+ + HCN + 2 Flavin + 3-thiazol-2'-yl-indole

Names: camalexin synthase
EC numbers: 1.14.19.52 (camalexin synthase)
Source identifiers: ModelSEED rxn44738
MetaNetX MNXR185910
